MNXR200505: reaction in the MetaNetX namespace

Reaction: a hydroxylaminoaromatic compound (MNXM1566441) + NADP(+) (MNXM5) = a nitrosoaromatic compound (MNXM1566501) + NADPH (MNXM738702)
Not balanced or not checked.

The same reaction in each source database:
- MetaCyc RXN-24049: a hydroxylaminoaromatic compound + NADP+ <= a nitrosoaromatic compound + NADPH + H+
